Hk3: innate immunity interactions
Curated in InnateDB. Organism: Mus musculus.

- Hk3 interacts with Irf8 (physical association; Hk3 dna). chromatin immunoprecipitation array, macrophage, ascites, PMID 21731497